Organism: Tolumonas auensis (strain DSM 9187 / NBRC 110442 / TA 4)

Sub-pathway: L-isoleucine from 2-oxobutanoate
Step 2 of 4: Ketol-acid reductoisomerase (NADP(+)), gene ilvC (Tola_0279), UniProt C4L8N9, EC 1.1.1.86
  (2R)-2,3-dihydroxy-3-methylbutanoate + NADP(+) = (2S)-2-acetolactate + NADPH + H(+) [RHEA:22068]
  (2R,3R)-2,3-dihydroxy-3-methylpentanoate + NADP(+) = (S)-2-ethyl-2-hydroxy-3-oxobutanoate + NADPH + H(+) [RHEA:13493]
  Cofactors: Mg(2+)
  Evidence for the pathway: by sequence model
Step 3 of 4: Dihydroxy-acid dehydratase, gene ilvD (Tola_3093), UniProt C4LDS1, EC 4.2.1.9
  (2R)-2,3-dihydroxy-3-methylbutanoate => 3-methyl-2-oxobutanoate + H2O [RHEA:24809]
  (2R,3R)-2,3-dihydroxy-3-methylpentanoate => (S)-3-methyl-2-oxopentanoate + H2O [RHEA:27694]
  Cofactors: [2Fe-2S] cluster, Mg(2+)
  Evidence for the pathway: by sequence model

Pathway: L-isoleucine biosynthesis (amino-acid biosynthesis) in Tolumonas auensis (strain DSM 9187 / NBRC 110442 / TA 4).
